# Deleted entry
EC 2.7.4.5
Class: Transferases > Transferring phosphorus-containing groups > Phosphotransferases with a phosphate group as acceptor

## Comment
  Deleted entry: deoxycytidylate kinase. Now included with EC 2.7.4.14 cytidylate kinase

## History
  EC 2.7.4.5 created 1961, deleted 1972
